Increase, Hepatocellular lipotoxicity leads to Increase, Mitochondrial dysfunction
Key event relationship 3725, AOP-Wiki
Upstream event: Increase, Hepatocellular lipotoxicity
Downstream event: Increase, Mitochondrial dysfunction

Part of:
- Increased 11β-Hydroxysteroid dehydrogenase type 1 activity leading to MASLD progression via lipogenesis-associated mitochondrial dysfunction (AOP 627)